Reaction: H2O + O2 + N1,N11-Diethylnorspermine <-> Unknown + H2O2 (SABIO-RK)

Mus musculus: N1-acetylpolyamine oxidase (EC 1.5.3.13), Paox (Q8C0L6). Source: Cloning, sequencing, and heterologous expression of the murine peroxisomal flavoprotein, N1-acetylated polyamine oxidase (PMID 12660232).
  - N1,N11-Diethylnorspermine + O2 + H2O => Unknown + H2O2; cofactor FAD; rate law Ping Pong; recombinant; pH 7.6, 30 °C; concentration(unknown compound) 8e-05 to 0.00016 mg/ml, kcat 1.93 ± 0.03 s^-1, concentration(O2) 0.000237 M, kcat/Km(N1,N11-Diethylnorspermine) 1.27e+04 ± 300 M^-1 s^-1, Km(N1,N11-Diethylnorspermine) 0.000157 ± 7e-06 M